Calb1 (MGI:MGI:88248)
GO-CAM causal activity model. Organism: Mus musculus.

Annotated activities:
- Calb1 acts causally upstream of or within obsolete cellular response to organic substance [direct assay: PMID 18497889]
- Calb1 acts causally upstream of or within locomotory behavior [mutant phenotype: PMID 12716955]
Other statements:
- Calb1 (located in axon (part of neuron; part of corpus striatum)) [direct assay: PMID 12115678]
- Calb1 (located in axon) [direct assay: PMID 26671463]
- Calb1 (located in cell body (part of Purkinje cell)) [direct assay: PMID 10973246]
- Calb1 (located in cytoplasm (part of CNS neuron (sensu Vertebrata); part of corpus striatum)) [direct assay: PMID 10828532]
- Calb1 (located in cytoplasm (part of Purkinje cell)) [direct assay: PMID 10973246]
- Calb1 (located in cytoplasm (part of auditory hair cell)) [direct assay: PMID 19936227]
- Calb1 (located in cytoplasm (part of neuron; part of neocortex layer)) [direct assay: PMID 12115678]
- Calb1 (located in cytoplasm) [direct assay: PMID 15479642]
- Calb1 (located in cytosol) [direct assay: PMID 15579147]
- Calb1 (located in dendrite (part of Purkinje cell)) [direct assay: PMID 10973246]
- Calb1 (located in intracellular anatomical structure) [direct assay: PMID 20040500]
- Calb1 (located in neuron projection (part of Purkinje cell)) [direct assay: PMID 10989258]
- Calb1 (located in neuron projection (part of retina horizontal cell)) [direct assay: PMID 12115694]
- Calb1 (located in neuron projection) [direct assay: PMID 24466353]
- Calb1 (located in neuronal cell body (part of Purkinje cell)) [direct assay: PMID 10989258]
- Calb1 (located in neuronal cell body (part of retina horizontal cell)) [direct assay: PMID 12115694]
- Calb1 (located in neuronal cell body) [direct assay: PMID 24466353]
- Calb1 (located in nucleus (part of CNS neuron (sensu Vertebrata); part of corpus striatum)) [direct assay: PMID 10828532]
- Calb1 (located in synapse (part of Purkinje cell)) [direct assay: PMID 16814779]